5-methylurapidil
Bos taurus, Comparative Toxicogenomics Database, MeSH C057446

5-methylurapidil binds to protein:
- ADRA1A (PMID 9294627)
